Ligand: lemborexant
Type: synthetic organic, approved drug

Targets:
OX1 receptor [HCRTR1] (antagonist; pKi 8.6; human; PMID 31860301)
OX1 receptor [HCRTR1] (antagonist; pKi 8.2; human; PMID 25953512)
OX2 receptor [HCRTR2] (antagonist; pKi 9.3; human; PMID 31860301)
OX2 receptor [HCRTR2] (antagonist; pKi 8.5; human; PMID 25953512)